Organism: Clostridium botulinum (strain Alaska E43 / Type E3)

Sub-pathway: AMP from ADP
Step 1 of 1: Adenylate kinase, gene adk (CLH_0258), UniProt B2UYD1, EC 2.7.4.3
  AMP + ATP = 2 ADP [RHEA:12973]
  Location: Cytoplasm
  Evidence for the pathway: by sequence model

Sub-pathway: AMP from adenine
Step 1 of 1: Adenine phosphoribosyltransferase, gene apt (CLH_0964), UniProt B2V345, EC 2.4.2.7
  AMP + diphosphate = 5-phospho-alpha-D-ribose 1-diphosphate + adenine [RHEA:16609]
  Location: Cytoplasm
  Function: Catalyzes a salvage reaction resulting in the formation of AMP, that is energically less costly than de novo synthesis.
  Evidence for the pathway: by sequence model

Pathway: AMP biosynthesis via salvage pathway (purine metabolism) in Clostridium botulinum (strain Alaska E43 / Type E3).
